Cenegermin (INN)
KEGG drug D11028
Also called: Cenegermin-bkbj; Oxervate (TN)

Properties
* Type: Peptide
* Sequence: SSSHPIFHRG EFSVCDSVSV WVGDKTTATD IKGKEVMVLG EVNINNSVFK QYFFETKCRD PNPVDSGCRG IDSKHWNSYC TTTHTFVKAL TMDGKQAAWR FIRIDTACVC VLSRKAVR (Disulfide bridge: 15-80, 58-108, 68-110)

Efficacy
* Antiglaucoma, Neuroprotectant

Targets
* NGFR (TNFRSF16, CD271)

Pathways of the targets
* Cytokine-cytokine receptor interaction (hsa04060)
* Neurotrophin signaling pathway (hsa04722)

Classification
* Anatomical Therapeutic Chemical (ATC) classification > S SENSORY ORGANS > S01 OPHTHALMOLOGICALS > S01X OTHER OPHTHALMOLOGICALS > S01XA Other ophthalmologicals > S01XA24 Cenegermin
* USP drug classification > Ophthalmic Agents > Ophthalmic Agents, Other > Cenegermin
* Target-based classification of drugs > Signaling molecules and receptors > Cytokine receptors > Tumor necrosis factor receptors > NGFR (TNFRSF16, CD271)
* New drug approvals in the USA [br08319.html] > New molecular entities and new therapeutic biological products
* New drug approvals in Europe [br08329.html] > European public assessment reports (EPAR) authorised medicine
* New drug approvals in the USA, Europe and Japan [br08328.html] > Approval dates by FDA, EMA and PMDA

Comment
* recombinant human nerve growth factor
* Treatment of moderate to severe neurotrophic keratitis
* ATC code: S01XA24
* Product: D11028<US>

Cross-references
* CAS: 1772578-74-1
* PubChem: 350078347
